Polyamine and Ethanolamine Metabolism in Bacteria as an Important Component of Nitrogen Assimilation for Survival and Pathogenicity
Polyamine and Ethanolamine Metabolism in Bacteria as an Important Component of Nitrogen Assimilation for Survival and Pathogenicity. Sergii Krysenko, et al. Med Sci (Basel). 2022 Sep;10(3):40. PMC9397018, F5

Combined model of bacterial ethanolamine utilization pathways (adapted from [,]). Central routes of ethanolamine catabolism with reaction products and involved enzymes, as well as up-to-date polyamine uptake systems known in bacteria, are shown. EUTP: eut-pathway; AMNP: amination pathway; GGP, gamma-glutamylation pathway; BUE: biosynthetic utilization of ethanolamine; PHRP: polar head recycling pathway. Dashed arrows represent diffusion. Gray, rounded rectangle represents the bacterial microcompartment. Pathways in black: E. coli and S. typhimurium; dashed blue box: Mycobacterium sp. and M. tuberculosis; dashed orange box: C. salexigens and S. coelicolor [,,,,,,,,,].
